MNXR156366: Transport of 3-Methyl-Glutarate

Reaction: 3-methylglutaric acid [side 1] = 3-methylglutaric acid [side 2]
Mass and charge balanced. Transport between compartments.
Compounds:
- 3-methylglutaric acid (MNXM738882; chebi:68566), C6H10O4, charge 0, SMILES CC(CC(=O)O)CC(=O)O

The same reaction in each source database:
- BiGG 3MGLUTRte (Transport of 3-Methyl-Glutarate): 3-Methyl-Glutarate [extracellular] = 3-Methyl-Glutarate [cytosol]
- BiGG EX_3mglutr_e (Exchange of 3-Methyl-Glutarate): 3-Methyl-Glutarate [model boundary] = 3-Methyl-Glutarate [extracellular]
- VMH 3MGLUTRte: 3-Methyl-Glutarate [cytosol] => 3-Methyl-Glutarate [extracellular]
